7-cyano-7-deazaguanine biosynthesis in Synechococcus sp. (strain CC9605)

Class: Purine metabolism

Member: 7-cyano-7-deazaguanine synthase, gene queC (Syncc9605_2602), UniProt Q3AGF3, EC 6.3.4.20
  7-carboxy-7-carbaguanine + NH4(+) + 2 ATP => 7-cyano-7-carbaguanine + 2 AMP + 2 diphosphate + 2 H(+) [RHEA:27982]
  7-carboxy-7-carbaguanine + ATP + H(+) => 7-carboxyadenylyl-7-carbaguanine + diphosphate [RHEA:85175]
  7-carboxyadenylyl-7-carbaguanine + NH4(+) => 7-amido-7-carbaguanine + AMP + 2 H(+) [RHEA:85179]
  7-amido-7-carbaguanine + ATP => 7-iminomethyladenylyl-7-carbaguanine + diphosphate [RHEA:85183]
  7-iminomethyladenylyl-7-carbaguanine => 7-cyano-7-carbaguanine + AMP + H(+) [RHEA:85187]
  Cofactors: Zn(2+)
  Function: Catalyzes the ATP-dependent conversion of 7-carboxy-7-deazaguanine (CDG) to 7-cyano-7-deazaguanine (preQ(0)).
  Evidence for the pathway: by sequence model
